Causal activity model. Organism: Homo sapiens.

1. hexose transmembrane transporter activity, enabled by SLC45A1 [direct assay: PMID 41576950]
   D-hexose (located in lysosomal lumen) => D-hexose (located in cytosol) [PMID 41576950]
   occurs in: lysosomal membrane [PMID 41576950]
   part of: transmembrane transport from lysosomal lumen to cytosol [PMID 41576950]
   indirectly positively regulates (+) step 2 (lysosomal proton-transporting V-type ATPase complex proton-transporting ATPase activity, rotational mechanism) [direct assay: PMID 41576950]

2. proton-transporting ATPase activity, rotational mechanism, enabled by lysosomal proton-transporting V-type ATPase complex [direct assay: PMID 33065002]
   occurs in: lysosomal membrane [PMID 32001091]
   part of: proton transmembrane transport (part of lysosomal lumen acidification) [PMID 33065002]

Gene products: SLC45A1

Model: SLC45A1 mediates hexose efflux from lysosomes and is required for V-ATPase activity (Human).